Complex: SDS22-GLC7 phosphatase complex
Organism: Saccharomyces cerevisiae S288C
Complex Portal accession: CPX-1249
Assembly: Heterodimer

Protein phosphatase complex implicated in acting in opposition to the Chromosomal Passenger complex (CPX-1900) at the kinetochore. Glc7 dephosphorylation of kinetochore proteins promotes mitotic spindle attachment. The opposing Chromosomal Passenger complex and Glc7 activities ensure that chromosomes achieve a bipolar attachment to the spindle. SDS22 appears to both act as a targeting subunit for the enzyme and also to regulate phosphatase activity.

Gene Ontology: nucleus (GO:0005634); protein serine/threonine phosphatase activity (GO:0004722); protein phosphatase type 1 complex (GO:0000164); chromosome organization (GO:0051276)

Components:
manganese(2+) (CHEBI:29035), 2 copies
GLC7 (Serine/threonine-protein phosphatase PP1-2, UniProt P32598), 1 copy
SDS22 (Protein phosphatase 1 regulatory subunit SDS22, UniProt P36047), 1 copy

EC: 3.1.3.16
Rhea reactions: RHEA:20629, RHEA:47004
Evidence: physical interaction evidence used in manual assertion (ECO:0000353); intact:EBI-16368693